Altered RNome expression in Murine Gastrocnemius Muscle following Exposure to Jararhagin, a Metalloproteinase from Bothrops jararaca Venom
Altered RNome expression in Murine Gastrocnemius Muscle following Exposure to Jararhagin, a Metalloproteinase from Bothrops jararaca Venom. Andrezza Nascimento, et al. Toxins (Basel). 2022 Jul;14(7):472. PMC9321239, F7

KEGG pathway for MAPK signaling pathway. The output of miRWalk analysis demonstrating the MAPK signaling pathway significantly enriched for significantly dysregulated mature mmu-miRNAs. Red boxes shaded in green denote predicted target genes. Gray shades indicate scaffolding.

Candidate Homo sapiens genes, from OCR of the figure and alias matching: EGF, FAS, CD14, TNF, TRADD, FER, TRAF2, DAO, TAB2, ECSIT, DAXX, HP, APP, APMAP, FLNA, MPI, NLK, NEB, MAX, SRF
